EC 1.4.1.13, glutamate synthase (NADPH) (SABIO-RK enzyme)
Other names: L-glutamate:NADP+ oxidoreductase (transaminating); glutamate (reduced nicotinamide adenine dinucleotide phosphate) synthase; L-glutamate synthase; L-glutamate synthetase; glutamate synthetase (NADP); NADPH-dependent glutamate synthase; glutamine-ketoglutaric aminotransferase; NADPH-glutamate synthase; NADPH-linked glutamate synthase; glutamine amide-2-oxoglutarate aminotransferase (oxidoreductase, NADP); L-glutamine:2-oxoglutarate aminotransferase, NADPH oxidizing; glutamate synthase (NADPH)
Class: Oxidoreductases > Acting on the CH-NH(2) group of donors > With NAD(+) or NADP(+) as acceptor

Reactions measured:
- 2 L-Glutamate + NADP+ <-> H+ + L-Glutamine + NADPH + 2-Oxoglutarate
- H+ + NADPH + Iodonitrotetrazolium <-> NADP+ + Reduced iodonitrotetrazolium
- NADH + H+ + Iodonitrotetrazolium <-> NAD+ + Reduced iodonitrotetrazolium